AT1R signalling drives addiction neuropathology through interconnected molecular cascades, and AT1R antagonists exert therapeutic effects by targeting multiple nodes
AT1R in Central Nervous System Disorders: Unveiling Novel Mechanisms and Therapeutic Avenues for Addiction. Jianan Lv, et al. Addict Biol. 2026 Apr;31(4). PMC13077670, F4

AT1R signalling drives addiction neuropathology through interconnected molecular cascades, and AT1R antagonists exert therapeutic effects by targeting multiple nodes. Chronic drug exposure activates AT1R, triggering downstream pathways that collectively sustain addiction: (1) MAPK pathway → apoptosis and DNA damage; (2) NF‐κB/NLRP3 pathway → neuroinflammation; (3) NADPH oxidase/ROS pathway → mitochondrial dysfunction and oxidative stress; (4) microglial M1 polarization → release of IL‐6/TNF‐α, sensitizing reward circuitry. AT1R antagonists block these cascades at key nodes: they inhibit MAPK‐driven apoptosis, suppress NF‐κB‐mediated inflammation, reduce NADPH oxidase‐derived ROS and prevent microglial M1 polarization. This multitarget intervention normalizes neuronal homeostasis, attenuates drug‐seeking behaviour and reduces relapse vulnerability

Automatic matches of the figure's words to Homo sapiens gene names (unchecked): NFKB1, MAPK1, MAPK3, MAPK11, MAPK12, MAPK13, MAPK14, MAPK8, MAPK9, MAPK10, NLRP3, IL6, TNF, AGTR1, DECR1
